Pathway figure: The NELFE/Beta-catenin/CSNK2B signaling axis in GC progression
Paper: Overexpression of NELFE contributes to gastric cancer progression via Wnt/β-catenin signaling-mediated activation of CSNK2B expression. Shijun Yu, et al. J Exp Clin Cancer Res. 2021;40:54. PMC7851912, F7
Candidate Homo sapiens genes, from OCR of the figure and alias matching: NELFE, CTNNB1, CSNK2B

Caption: Schematic illustration of the NELFE/β-catenin/CSNK2B signaling axis in GC progression. Increased NELFE expression activates the Wnt/β-catenin pathway via upregulation of β-catenin. In the nucleus, interaction of β-catenin with TCF/LEF transcription factors results in activation of CSNK2B expression, which finally promotes GC cell proliferation and metastasis
